Inhibition by CD69 of S1PR1-mediated T-cell migration (Human)
GO-CAM causal activity model. Organism: Homo sapiens.
Gene products: CD69, GNAI1, S1PR1

Activities in causal order:
1. molecular sequestering activity, enabled by CD69 [PMID 37039481]
   input: S1PR1 [PMID 37039481]
   occurs in: plasma membrane [PMID 37039481]
   part of: negative regulation of T cell migration [PMID 37039481]
   directly negatively regulates (-) step 2 (S1PR1 sphingosine-1-phosphate receptor activity) [PMID 37039481]
2. sphingosine-1-phosphate receptor activity, enabled by S1PR1 [PMID 22344443]
   occurs in: plasma membrane [PMID 22344443]
   part of: sphingosine-1-phosphate receptor signaling pathway (part of T cell migration) [PMID 22344443]
   small-molecule activator (+): sphingosine 1-phosphate (located in extracellular region)
   directly positively regulates (+) step 3 (GNAI1 GTPase activity) [PMID 22344443]
3. GTPase activity, enabled by GNAI1 [PMID 8774883]
   occurs in: cytoplasmic side of plasma membrane (part of T cell) [PMID 17635935]
   part of: T cell migration [PMID 20829352]
Other statements:
- extracellular region